Linking identical processes found between two metabolic maps
STON: exploring biological pathways using the SBGN standard and graph databases. Vasundra Touré, et al. BMC Bioinformatics. 2016;17:494. PMC5139139, Fig. 4

Linking identical processes found between two metabolic maps. The figure shows two PD maps: one for the activation of the gene IRF1 pathway (green background) and one for the iNOS pathway (blue background). Visualization from Neo4j web interface. The yellow relationships represent the linking of identical processes found in both graphs. Those two maps have common processes: the IFNG binds the IFNG receptor, inducing the phosphorylation of the complex. This stimulates the phosphorylation of STAT1alpha. On the left (green background) the gene regulatory region triggers the transcription of IRF1 and on the right, the pathway activated by the gene IRF1

Automatic matches of the figure's words to Homo sapiens gene names (unchecked): COPE, IFNGR2, IFNG, ENG, JAK2, ASL, IRF1
